One subsystem of OptFlux repository model iTO977, a genome-scale metabolic model of Saccharomyces cerevisiae S288C: 1 reaction and 1 gene.

- L-serine_C3H7NO3 <-> D-serine in the cytoplasm. serine racemase; (EC 5.1.1.10, 5.1.1.18), encoded by SRY1.

Subsystem: Glycine, serine and threonine metabolism